Class: enzyme

Ligands:
compound 22 [PMID: 20462760] (inhibitor, inhibition; human; PMID 20462760)

Target: NIMA related kinase 6
Family: NIMA (never in mitosis gene a)- related kinase (NEK) family
Genes: human NEK6; mouse Nek6; rat Nek6